Pathway figure: Molecular processes that handle — and mishandle — dietary lipids
Paper: Molecular processes that handle — and mishandle — dietary lipids. Kevin Jon Williams. J Clin Invest. 2008 Oct 1;118(10):3247-3259. PMC2556568, F2
Text mining of the figure suggests these Homo sapiens genes: ACAT2, DGAT2, NPC1L1, TG, ABCG8, ABCG5, APOB, ABCA1, PC, APOBEC1, SAR1B

Caption: In the apoB-dependent pathway (black arrows), apoB48 becomes assembled in the ER with initially small amounts of triglycerides that are synthesized mainly by DGAT2 and transferred via MTP. UC imported from the gut lumen into the enterocyte via NPC1L1 and possibly other proteins becomes esterified by ACAT2 and also packaged into the newly forming apoB48 lipoprotein. Continued lipidation in the ER inflates the particle, requiring stabilization of its surface by phospholipids and apoA-IV. The nascent particles are then transferred to the Golgi apparatus in noncanonical transport vesicles, further lipidated, and finally secreted as CMs into lymph. Some of the absorbed cholesterol and essentially all of the dietary noncholesterol sterols are pumped out of the enterocyte, back into the intestinal lumen for elimination from the body (blue arrows). In the apoB-independent pathway (green arrows), UC is absorbed into the enterocyte, and then ABCA1 facilitates its efflux from the plasma membrane onto extracellular apoA-I molecules. Movement onto preexisting extracellular HDL also occurs. The apoA-I originates both from local intestinal synthesis and from plasma. Absorption of NEFAs, monoglycerides, and lipid micronutrients across the brush border and esterification by acyl-CoA:monoacylglycerol acyltransferase enzymes are not shown here. CE, cholesteryl ester; PC, phosphatidylcholine; Sito, sitosterol and other noncholesterol sterols.
